Pathway: EGFR Signaling (part 1 of 2)
Organism: Homo sapiens
SIGNOR pathway: SIGNOR-EGFView

The epidermal growth factor receptor (EGFR) signaling pathway regulates growth, survival, proliferation, and differentiation. The binding of extracellular ligands (EGF) induces homo and heterodimerization, transphosphorylation and activation of four ErbB family receptors: EGFR (ErbB1), ErbB2, ErbB3, and ErbB4. These events trigger a cascade of activation of downstream pathways that include, principally, the MAPK, Akt and JNK pathways, culminating in DNA synthesis and cell proliferation.

Causal relations, from stimulus to outcome:
- EGF (Pro-epidermal growth factor) up-regulates the activity of EGFR by binding.
  Evidence (PMID 12297050; Homo sapiens): Epidermal growth factor (egf) regulates cell proliferation and differentiation by binding to the egf receptor (egfr) extracellular region, comprising domains i-iv, with the resultant dimerization of the receptor tyrosine kinase.
- EGF up-regulates EGFR by binding.
  Evidence (PMID 12648462; Homo sapiens): The mammalian ligands that bind the egf receptor (egfr [her1, erb-b1]) include egf, transforming growth factor- (tgf), heparin-binding egf-like growth factor (hb-egf), amphiregulin (ar), betacellulin (btc), epiregulin (epr), and epigen
- MAX (Protein max) up-regulates MYC by binding.
  Evidence (PMID 8425218; Homo sapiens): In vivo transactivation assays suggest that myc-max and mad-max complexes have opposing functions in transcription and that max plays a central role in this network of transcription factors
- CBLB (E3 ubiquitin-protein ligase CBL-B) destabilizes EGFR by polyubiquitination.
  Evidence (PMID 10542134; Homo sapiens): Here we describe that overexpression of cbl-b, a homologue of the c-cbl protooncogene, inhibits EGFR-induced apoptosis in MDA-MB-468 breast cancer cells. Overexpression of cbl-b results in a shortened duration of EGFR activation upon EGF stimulation. This is demonstrated by decreased amounts of phosphorylated EGFR as well as by inhibition of multiple downstream signaling pathways. The inhibition of signaling by cbl-b results from increased ubiquitination and degradation of the activated EGFR.
- CBLB up-regulates the activity of GRB2 by binding.
  Evidence (PMID 8626404; Homo sapiens, JURKAT cell): Here we show that in unstimulated Jurkat cells Cbl is co-immunoprecipitated with monoclonal antibody against Grb2.
- CBLB down-regulates the activity of EGFR by ubiquitination.
  Evidence (PMID 11375397; Homo sapiens, HEK-293 cell): Cbl proteins function as ubiquitin protein ligases for the activated epidermal growth factor receptor and, thus, negatively regulate its activity.
- CBLB up-regulates the activity of NCK1 by binding.
  Evidence (PMID 16503409; Homo sapiens, T-lymphocyte): Activated Cbl and Cbl-b interacted with Crk-L, Zap-70, Nck, PLC-gamma
- EGFR (Epidermal growth factor receptor) up-regulates the activity of GRB2 by binding.
  Evidence (PMID 24697349; Homo sapiens): Adaptor protein Grb2 binds phosphotyrosines in the epidermal growth factor (EGF) receptor (EGFR) and thereby links receptor activation to intracellular signaling cascades.
  Evidence (PMID 16729043; in vitro, HeLa cell): We determined interaction partners to all cytosolic tyrosine residues of the four members of the ErbB-receptor family in an unbiased fashion by quantitative proteomics using pull-down experiments with pairs of phosphorylated and nonphosphorylated synthetic peptides. Each receptor had characteristic preferences for interacting proteins and most interaction partners had multiple binding sites on each receptor. EGFR and ErbB4 had several docking sites for Grb2, while ErbB3 was characterized by six binding sites for PI3K.
  Evidence (PMID 7518560; Mus musculus, NIH-3T3 cell): Erbb1 recruites grb2 through sh2 domain;from these studies, we concluded that grb2 binds directly to the egfr at y-1068, to a lesser extent at y-1086, and indirectly at y-1173. Egfr has six binding sites for the adapter protein grb2, and erbb4 has five, each with different binding strength several tyrosine-based motifs recruit a number of signal transducers to the phosphorylated form of erbb1 such as the adaptor proteins growth-factor-receptor bound-2 (grb2) and src-homology-2-containing (shc).
- EGFR up-regulates the activity of EGFR by phosphorylation at Tyr1092 (TFLPVPEyINQSVPK), Tyr1069 (EDSFLQRySSDPTGA), Tyr1016 (DVVDADEyLIPQQGF), Tyr1110 (GSVQNPVyHNQPLNP), Tyr1172 (ISLDNPDyQQDFFPK), Tyr1197 (STAENAEyLRVAPQS), Tyr869 (LGAEEKEyHAEGGKV).
  Evidence (PMID 16122376; Mus musculus, 32D cell; Dimerization mediated by a beta hairpin, which protudes from the S1 domains of each ligand bound monomer): EGFR possesses three major and two minor tyrosine autophosphorylation sites located at Y1068, Y1148, Y1173, and at Y992 and Y1086 respectively. In addition, EGFR Y1114 is preceded by glutamic acid (Figure 1), which should be preferred by the EGFR kinase as indicated in previous work
  Evidence (PMID 10653583; Homo sapiens, HeLa cell; Dimerization mediated by a beta hairpin, which protudes from the S1 domains of each ligand bound monomer): After binding of epidermal growth factor (EGF), the EGF receptor (EGFR) becomes autophosphorylated via tyrosine.
  Evidence (PMID 10635327; Homo sapiens): Initially, an autophosphorylation reaction creates docking sites for several signaling proteins, including a Cbl binding site at tyrosine 1045 of EGFR.
- EGFR up-regulates NCK1 (indirect).
  Evidence (PMID 9362449; Homo sapiens; Nck interacts witn ErbB1 through SH2 and SH3 domains): We found that nck does not directly bind to egf receptor, instead it binds via its sh2 domain to a 62 kda phosphotyrosine protein
- EGFR acts, with unknown effect, on GRB2 by phosphorylation at Tyr209 (TGMFPRNyVTPVNRN).
  Evidence (PMID 11726515; Homo sapiens, A-431 cell): Phosphorylation of grb2 by bcr/abl or egf receptor reduced its sh3-dependent binding to sos in vivo, but not its sh2-dependent binding to bcr/abl. Tyr209 within the c-terminal sh3 domain of grb2 was identified as one of the tyrosine phosphorylation sites
- EGFR up-regulates the activity of NCK1 by binding.
  Evidence (PMID 1333047; Mus musculus, NIH-3T3 cell): We show that epidermal growth factor or platelet-derived growth factor stimulation of intact human or murine cells leads to phosphorylation of Nck protein on tyrosine, serine, and threonine residues
- EGFR up-regulates the activity of MYC (indirect).
  Evidence (PMID 26592448; Mus musculus): Instead our data provide novel evidence that EGFR signaling is needed to activate the oncogenic and pro-proliferative transcription factor c-MYC
- EGFR up-regulates the activity of SHC1 by binding.
  Evidence (PMID 11350724; Homo sapiens): Adaptors such as Shc, Grb2, Crk or the recently characterised Dok-R protein (Jones Dumont 1999) show a modular structure containing protein– protein interaction domains and putative phosphorylation sites and act as signalling platforms which extend the receptor's repertoire of activated intracellular pathways.
- EGFR up-regulates STAT1 by phosphorylation.
  Evidence (PMID 14967450; Homo sapiens): The transcription factors stat1, stat3, and stat5 are directly phosphorylated by erbb-1, subsequent to which they dimerize through phosphotyrosine-sh2 domain interactions and translocate to the nucleus to activate gene trascription critical for proliferation
  Evidence (PMID 22693070; Homo sapiens): The transcription factors stat1, stat3, and stat5 are directly phosphorylated by erbb-1, subsequent to which they dimerize through phosphotyrosine-sh2 domain interactions and translocate to the nucleus to activate gene trascription critical for proliferation
- EGFR up-regulates the activity of ERRFI1 by phosphorylation at Tyr394 (KKVSSTHyYLLPERP); target modified by phosphorylation:Tyr395.
  Evidence (PMID 26280531; Mus musculus, NIH-3T3 cell): "here we found that the epidermal growth factor receptor (EGFR) phosphorylates Mig6 on Y394 and that this phosphorylation is primed by prior phosphorylation of an adjacent residue, Y395, by Src."
- EGFR up-regulates GAB1 by phosphorylation at Tyr406 (DASSQDCyDIPRAFP), Tyr659 (VADERVDyVVVDQQK), Tyr447 (SEELDENyVPMNPNS), Tyr285 (TEADGELyVFNTPSG), Tyr627 (KGDKQVEyLDLDLDS).
  Evidence (PMID 9890893; Homo sapiens, glioblastoma cell, A-431 cell): Gab-1 is a multisubstrate docking protein downstream in the signaling pathways of different receptor tyrosine kinases, including the epidermal growth factor receptor (egfr)the entire protein was phosphorylated by regfr at eight tyrosine residues (y285, y373, y406, y447, y472, y619, y657, and y689).
- EGFR up-regulates SHC1 by binding.
  Evidence (PMID 7518560; Mus musculus, NIH-3T3 cell): Both competition experiments with synthetic phosphopeptides and dephosphorylation protection analysis demonstrated that y-1173 and y-992 are major and minor binding sites, respectively, for shc on the egfr.
- EGFR up-regulates the activity of JAK1/STAT1/STAT3 (complex) by phosphorylation.
  Evidence (PMID 15284024; Homo sapiens): Stimulation of EGFR induces Tyr701 phosphorylation of STAT1 and initiates complex formation of STAT1 and STAT3 with JAK1 and JAK2. Thereafter, the STATs translocate to the nucleus within 15 min.
- EGFR up-regulates the activity of GAB1 by phosphorylation at Tyr589 (SHDSEENyVPMNPNL), Tyr307 (MRHVSISyDIPPTPG), Tyr373 (ASDTDSSyCIPTAGM), Tyr472 (EPIQEANyVPMTPGT).
  Evidence (PMID 9890893; Homo sapiens, glioblastoma cell, A-431 cell): Gab-1 is a multisubstrate docking protein downstream in the signaling pathways of different receptor tyrosine kinases, including the epidermal growth factor receptor (egfr)the entire protein was phosphorylated by regfr at eight tyrosine residues (y285, y373, y406, y447, y472, y619, y657, and y689).
  Evidence (PMID 10734310; in vitro): Gab1 is also phosphorylated in response to epidermal growth factor (egf) but is unable to induce tubule formation. nine tyrosines are phosphorylated by both receptors. Three of them (y307, y373, y407) bind phospholipase c-gamma (plc-gamma).
- EGFR up-regulates the activity of STAT3 by phosphorylation.
  Evidence (PMID 22693070; Homo sapiens, breast cancer cell): The transcription factors stat1, stat3, and stat5 are directly phosphorylated by erbb-1, subsequent to which they dimerize through phosphotyrosine-sh2 domain interactions and translocate to the nucleus to activate gene trascription critical for proliferation.
  Evidence (PMID 14967450; Homo sapiens): The transcription factors stat1, stat3, and stat5 are directly phosphorylated by erbb-1, subsequent to which they dimerize through phosphotyrosine-sh2 domain interactions and translocate to the nucleus to activate gene trascription critical for proliferation.
- EGFR up-regulates the activity of PTPN11 by phosphorylation at Tyr542 (SKRKGHEyTNIKYSL).
  Evidence (PMID 19427850; Homo sapiens): EGFRvIII transformation may be due to the enhanced PTPase activity from higher basal SHP-2 Tyr542 phosphorylation induced by EGFRvIII ( xref ). These results suggest that EGFRvIII expression recruits SHP-2 to an activated complex and induces SHP-2 Tyr542 and its PTPase activity in GBM cells.
- MYC (Myc proto-oncogene protein) up-regulates Proliferation (phenotype) (indirect).
  Evidence (PMID 7882978; Mus musculus, lens fiber): These observations indicate that continued late-stage expression of L-myc affected differentiation processes directly, rather than indirectly through deregulated growth control, whereas constitutive c-myc expression inhibited proliferative arrest, but did not appear to disturb differentiation.
  Evidence (PMID 21408055; Homo sapiens, skeletal muscle): We have demonstrated that following muscle damage, phosphorylated STAT3 (p-STAT3) in SCs increases early (within one hour), inducing downstream target genes (i.e. GP130 and SOCS3), which further regulate the increase in STAT3 production and response (as induced via IL-6), leading to increased cMyc expression, which drives cell proliferation
  Evidence (PMID 9552384; Homo sapiens): C-myc has emerged as one of the central regulators of mammalian cell proliferation.
- NCK1 (SH2/SH3 adapter protein NCK1) up-regulates PAK1 by binding.
  Evidence (PMID 11157752; Homo sapiens): Both nck and grb4 proteins could associate with receptor tyrosine kinases and the sh3-binding proteins pak, sos1, and prk2, and they synergized with v-abl and sos to induce gene expression via the transcription factor elk-1. Association of nck with pak1 may serve to link this important regulatory kinase to cell activation by growth factor receptors.
  Evidence (PMID 8824201; Chlorocebus aethiops): We describe here a specific interaction of the Nck adapter molecule with PAK1 both in vitro and in vivo. Association of Nck with PAK1 may serve to link this important regulatory kinase to cell activation by growth factor receptors.
- NCK1 up-regulates SOS1 by binding.
  Evidence (PMID 7862111; Cricetulus griseus, CHO cell): We also found that nck binds directly to the guanine nucleotide exchange factor sos. / by binding to sos, nckmay bring sos to cell membrane where the ras protein is located.
- NCK1 up-regulates the activity of PAK1 by binding.
  Evidence (PMID 10026169; Mus musculus, MEF cell): Both nck and grb4 proteins could associate with receptor tyrosine kinases and the sh3-binding proteins pak, sos1, and prk2, and they synergized with v-abl and sos to induce gene expression via the transcription factor elk-1. Association of nck with pak1 may serve to link this important regulatory kinase to cell activation by growth factor receptors.
- GRB2 (Growth factor receptor-bound protein 2) up-regulates the activity of SOS1 by relocalization.
  Evidence (PMID 10570290; Homo sapiens, U-937 cell; GRB2 associated guanine nucleotide exchange factor Sos activates Ras through the exchange of GDP for GTP): Grb2 binds and activates sos, which then activates ras, and this activates p110 independently of p85.
  Evidence (PMID 8479541; Homo sapiens; GRB2 associated guanine nucleotide exchange factor Sos activates Ras through the exchange of GDP for GTP): Furthermore, our results indicate that the interaction domains of sos1 and grb2 have evolved so as to bind ligands not with maximal strength but with specificities and affinities that maintain cooperativity. Grb2 binds and activates sos, which then activates ras, and this activates p110 independently of p85.
  Evidence (PMID 23452850; Mus musculus, embryonic cell line; GRB2 associated guanine nucleotide exchange factor Sos activates Ras through the exchange of GDP for GTP): Interaction domains of sos1/grb2 are finely tuned for cooperative control of embryonic stem cell fate.
- GRB2 up-regulates GAB1 by binding.
  Evidence (PMID 12766170; Homo sapiens; Grb2-associated binding (Gab) scaffolding/adapter proteins are a family of three members including mammalian Gab1, Gab2, and Gab3 that are highly conserved.): The gab1 docking protein forms a platform for the assembly of a multiprotein signaling complex downstream from receptor tyrosine kinases. In general, recruitment of gab1 occurs indirectly, via the adapter protein grb2
- SHC1 (SHC-transforming protein 1) up-regulates GRB2 by binding.
  Evidence (PMID 10523831; Sus scrofa, porcine aortic endothelial cell): Phosphorylation of the adapter protein shc by growth factor receptors provides association sites for grb2-sos, thereby activating the ras/map kinase pathway.
  Evidence (PMID 24737791; Homo sapiens, T-lymphocyte, leukemia cell, lymphoma cell): The signaling mechanism utilizes an adaptor protein, shc, which binds to a phosphotyrosine residue on the il-2/15r?, Resulting in activation of grb2 and onto akt via the shc-grb2-gab2-pi3k-akt signaling pathway to increase cell proliferation and/or survival
  Evidence (PMID 17673906; Mus musculus, 3T3-Swiss albino cell): TGF-beta-induced ShcA phosphorylation induces ShcA association with Grb2 and Sos, thereby initiating the well-characterised pathway linking receptor tyrosine kinases with Erk MAP kinases.
  Evidence (PMID 10207047; Homo sapiens, B-lymphocyte): The results indicate that ship, shc, and grb2 form a ternary complex in stimulated b cells, with grb2 stabilizing the interaction between shc and ship. The interactions between shc, grb2, and ship are therefore analogous to the interactions between shc, grb2, and sos. Shc and grb2 may help to localize ship to the cell membrane, regulating ship's inhibitory function following bcr stimulation.
- SHC1 up-regulates SOS1 by binding.
  Evidence (PMID 17673906; Mus musculus, 3T3-Swiss albino cell): TGF-beta-induced ShcA phosphorylation induces ShcA association with Grb2 and Sos, thereby initiating the well-characterised pathway linking receptor tyrosine kinases with Erk MAP kinases.
- SHC1 up-regulates the activity of ERK1/2 (protein family) (indirect).
  Evidence (PMID 17673906; Mus musculus, NIH-3T3 cell): We report that upon TGF__ stimulation, the activated TGF__ type I receptor (T_RI) recruits and directly phosphorylates ShcA proteins on tyrosine and serine. This dual phosphorylation results from an intrinsic T_RI tyrosine kinase activity that complements its well_defined serine_threonine kinase function. TGF___induced ShcA phosphorylation induces ShcA association with Grb2 and Sos, thereby initiating the well_characterised pathway linking receptor tyrosine kinases with Erk MAP kinases.
- STAT3 (Signal transducer and activator of transcription 3) increases the expression of MYC (indirect).
  Evidence (PMID 21408055; Homo sapiens, skeletal muscle): Additionally, cMyc, a STAT3 downstream gene, was significantly up-regulated in SCs at T24 versus PRE [...]An increase in the number of cMyc+ SCs indicated that human SCs were induced to proliferate under the control of STAT3 signaling.
- STAT3 up-regulates Proliferation (phenotype) (indirect).
  Evidence (PMID 25194572; Homo sapiens, satellite cell): STAT3 signaling controls satellite cell expansion and skeletal muscle repair
  Evidence (PMID 30029643; Homo sapiens, mesenchymal stem cell, skeletal muscle): In summary, our results indicate IL-15 can stimulate the proliferation of FAPs through Jak-STAT pathway.
  Evidence (PMID 18177723; Homo sapiens, satellite cell): Altogether, these data demonstrate that IL-6 loss results in deficient STAT3 signaling in activated satellite cells, leading to their reduced proliferation and myogenic progression, and highlight the major role played by the IL-6/STAT3 axis in controlling these processes during compensatory hypertrophy.
- STAT3 increases the expression of STAT1 by transcriptional regulation.
  Evidence (PMID 22693070; Homo sapiens, breast cancer cell line): In summary, we report in this study that STAT1 expression is upregulated by nuclear EGFR, EGFRvIII and HER2, and that STAT3 synergizes with the three receptors to further enhance STAT1 expression. These novel findings establish a novel link between the mitogenic ErbB signaling pathway and the inflammatory pathway mediated by STAT1. The oncogenic transcription factor STAT3 binds to the STAT1 promoter and synergizes with nuclear EGFR to significantly enhance STAT1 gene expression.
- STAT3 up-regulates Cell_growth (phenotype) (indirect).
  Evidence (PMID 11426647; Mus musculus): Constitutive activation of Stat3 signaling is accompanied by upregulation of cyclin D1, c-Myc, and Bcl-x, changes consistent with subversion of normal cellular growth and survival control mechanisms.
- STAT1 (Signal transducer and activator of transcription 1-alpha/beta) down-regulates Proliferation (phenotype) (indirect).
  Evidence (PMID 21433395; Homo sapiens): The signal transducer and activator of transcription (STAT) family of transcription factors transduce signals from a variety of extracellular stimuli, and are important mediators of inflammation, cell survival, differentiation, and proliferation. STATs are activated in response to growth factors, cytokines, and G-CSF binding to cell surface receptor tyrosine kinases. Although structurally similar, the seven STAT family members possess diverse biological roles. For example, STAT1 activation is pro-inflammatory and anti-proliferative, while STAT3 activation is anti-inflammatory and pro-apoptotic.
- STAT1 up-regulates the activity of STAT1 by binding.
  Evidence (PMID 19041276; Homo sapiens): Each STAT1 monomer becomes tyrosine phosphorylated at tyrosine 701 by the JAKs, dissociates from the receptor to form a STAT1-STAT1 homodimer which translocates to the nucleus
- PTPN11 (Tyrosine-protein phosphatase non-receptor type 11) down-regulates the activity of EGFR by dephosphorylation at Tyr1016 (DVVDADEyLIPQQGF).
  Evidence (PMID 14560030; Chlorocebus aethiops, COS cell): Inhibition is achieved through the dephosphorylation of RasGAP binding sites at the level of the plasma membrane. We have identified Tyr992 of the epidermal growth factor receptor (EGFR) to be one such site, since its mutation to Phe renders the EGFR refractory to the effect of dominant-negative SHP2. To our knowledge, this is the first report to outline the site and molecular mechanism of action of SHP2 in EGFR signaling,
  Evidence (PMID 12582165; Chlorocebus aethiops, COS cell): Given that substrate trapping occurred in intact cells and that the interaction was very specific, it is highly likely that egfr and gab1 represent physiological shp2 substrates.To further confirm that phosphotyrosyl proteins trapped by SHP2 are target substrates, we carried out an immunocomplex in vitrophosphatase assay.The WT protein partially dephosphorylated both the EGFR and Gab1, whereas the DM protein did not
- PTPN11 up-regulates the activity of GRB2 by dephosphorylation at Tyr209 (TGMFPRNyVTPVNRN).
  Evidence (PMID 23420874; Homo sapiens): Using an in vitro experiment in which purified full-length wild-type Shp2 (WT Shp2) was incubated with phosphorylated C-SH3 domain of Grb2 we demonstrated that Shp2 can dephosphorylate Grb2 on residue Y209 (XREF_FIG).
- PTPN11 up-regulates the activity of GRB2 by binding.
  Evidence (PMID 11085989; Homo sapiens): SHP-2 is thus a positive regulator of ERK by leptin receptors, and both the adaptor function and the phosphatase activity of SHP-2 are critical for this regulation. Based on these data, we conclude that tyrosinephosphorylation of SHP-2 is a mediator of ERK activation viaTyr-985. This is likely to occur via Grb-2 binding to SHP-2 atthe C terminus followed by activation of the Ras-Raf pathwayas suggested for other signaling systems (55, 56) and morerecently for the leptin receptor (33).
- PTPN11 down-regulates the activity of STAT1 by dephosphorylation at Tyr701 (DGPKGTGyIKTELIS), Ser727 (TDNLLPMsPEEFDEV).
  Evidence (PMID 12270932; Homo sapiens, HEK-293 cell): SHP-2 is a dual-specificity phosphatase involved in Stat1 dephosphorylation at both tyrosine and serine residues in nuclei In SHP-2-/- mouse fibroblast cells, Stat1 phosphorylation at both the tyrosine residue Tyr(701) and the serine residue Ser(727)  Overexpression of SHP-2 in 293T cells inhibited IFNgamma-dependent Stat1 phosphorylation and suppressed Stat1-dependent induction of luciferase activity.
- PTPN11 down-regulates the activity of GAB1 by dephosphorylation at Tyr659 (VADERVDyVVVDQQK), Tyr589 (SHDSEENyVPMNPNL), Tyr627 (KGDKQVEyLDLDLDS).
  Evidence (PMID 11323411; Homo sapiens): These results suggest that Tyr(P)-627 and Tyr(P)-659 of Gab1 constitute a bisphosphoryl tyrosine-based activation motif (BTAM) that binds and activates SHP2. Thus, physical association of activated SHP2 with Gab1 is necessary and sufficient to mediate the ERK mitogen-activated protein kinase activation. Phosphopeptides derived from Gab1 were dephosphorylated by active SHP2 in vitro.
  Evidence (PMID 10068651; Homo sapiens): Tyrosine phosphorylation of gab2 was induced by stimulation through gp130, il-2r, il-3r, tpor, scfr, and tcr. Gab1 and gab2 were shown to be substrates for shp-2 in vitro.
- PTPN11 down-regulates GAB1 by dephosphorylation at Tyr627 (KGDKQVEyLDLDLDS), Tyr659 (VADERVDyVVVDQQK).
  Evidence (PMID 10068651; Homo sapiens): Tyrosine phosphorylation of gab2 was induced by stimulation through gp130, il-2r, il-3r, tpor, scfr, and tcr. Gab1 and gab2 were shown to be substrates for shp-2 in vitro.
- PTPN11 down-regulates the activity of STAT3 by dephosphorylation at Tyr705 (DPGSAAPyLKTKFIC).
  Evidence (PMID 16611743; Canis lupus familiaris, MDCK cell): In addition, SHP-2 dephosphorylates tyrosine-phosphorylated Stat1/3/5A (Ohtani et al., 2000; Wu et al., 2002; Chen et al., 2003), and downregulates Stat3-mediated biological actions (Ohtani et al., 2000). Inhibition of collagen-induced Stat3 tyrosine-705 (Stat3-p-Tyr)
- PTPN11 up-regulates the activity of SRC by dephosphorylation at Tyr530 (FTSTEPQyQPGENL).
  Evidence (PMID 17974954; Homo sapiens): Several protein tyrosine phosphatases are capable of activating Src by dephosphorylating Y530 (reviewed in ref. 9). These include PTP-α, PTP-λ, SHP-1, SHP-2, and PTP1B
- PTPN11 up-regulates the activity of HRAS by dephosphorylation at Tyr32 (QNHFVDEyDPTIEDS).
  Evidence (PMID 26617336; Homo sapiens, HEK-293 cell): Here we identify SHP2 as the ubiquitously expressed tyrosine phosphatase that preferentially binds to and dephosphorylates Ras to increase its association with Raf and activate downstream proliferative Ras/ERK/MAPK signalling.
- PTPN11 up-regulates the activity of ERK1/2 (protein family) (indirect).
  Evidence (PMID 11085989; Homo sapiens): We show here that leptin can activate ERK signaling in thehypothalamus and that this stimulation is likely to occur viatwo pathways, both involving SHP-2.We have shown above that SHP-2 is a positive mediator of ERK activation by ObRb and that this requires both the phosphatase activity and tyrosine phosphorylation of SHP-2. Furthermore,Tyr-985 is required for maximal ERK phosphorylation.
- PTPN11 down-regulates the activity of SRC by dephosphorylation at Tyr419 (RLIEDNEyTARQGAK).
  Evidence (PMID 18482983; Mus musculus): we identify SHP-2 and PTP-PEST as negative regulators of c-Src kinase   Inactivation of catalytically active c-Src kinase by the phosphatases SHP-2 or PTP-PEST by dephosphorylation of the tyrosine residue Tyr-416 within the c-Src kinase domain prevents the phosphorylation of villin
- SOS1 (Son of sevenless homolog 1) up-regulates the activity of HRAS as a guanine nucleotide exchange factor.
  Evidence (PMID 23132018; Homo sapiens): The enhancement of H-Ras GTP levels induced by oncogenic K-Ras was abrogated when the expression of endogenous Sos was suppressed, implicating Sos as an essential intermediate in the cross talk between oncogenic K-Ras and WT H-Ras.
- PAK1 (Serine/threonine-protein kinase PAK 1) up-regulates the activity of PAK1 by phosphorylation at Ser57 (KKDRFYRsILPGDKT), Ser199 (PRPEHTKsVYTRSVI).
  Evidence (PMID 9032240; Chlorocebus aethiops, COS-7 cell): Cdc42 and Rac1 cause alpha-PAK autophosphorylation and kinase activation.
- PAK1 down-regulates the activity of PAK1 by binding.
  Evidence (PMID 11804587; Homo sapiens, HEK-293 cell): We show that pak1 forms homodimers in vivo and that its dimerization is regulated by the intracellular level of gtp-cdc42 or gtp-rac1. The dimerized pak1 adopts a trans-inhibited conformation.
- PAK1 up-regulates ARAF by phosphorylation at Ser299 (KNLGYRDsGYYWEVP).
  Evidence (PMID 15710605; Homo sapiens, melanoma cell): Phosphorylation of endogenous a-raf, b-raf and raf-1 on the homologous pak phosphorylation sites (serine 299, serine 445, or serine 338 respectively)we found that the phosphorylation of a-raf on serine 299 was also stimulated by egf, although the duration of phosphorylation on this site was much shorter than for raf-1. Thus, by analogy with raf-1, phosphorylation of this site may play an important role in the a-raf activation mechanism.
- PAK1 up-regulates the activity of MEK1/2 (protein family) by phosphorylation.
  Evidence (PMID 12876277; Homo sapiens): We find that adhesion to fibronectin induces pak1-dependent phosphorylation of mek1 on s298 and that this phosphorylation is necessary for efficient activation of mek1 and subsequent mapk activation.
- PAK1 up-regulates the activity of MAP3K1 by phosphorylation at Ser67 (RQLRKVRsVELDQLP).
  Evidence (PMID 12228228; Homo sapiens, HEK-293 cell): We found that pak1 phosphorylated mekk1 on serine 67 of its amino-terminal regulatory domain. mekk1 activity was increased modestly following pak phosphorylation.
- GAB1 (GRB2-associated-binding protein 1) up-regulates PIK3CA by binding.
  Evidence (PMID 11043767; Homo sapiens): We have shown that gab1 colocalizes pi3k with sh2 domain-containing inositol phosphatase (ship) and shp2, two enzymes that regulate pi3k-dependent signaling. The src homology 2 (sh2) domain of the phosphatidylinositol 3-kinase (pi3k) regulatory subunit binds gab1 in a phosphorylation-independent manner. Moreover, the regulatory subunit of pi3k can mediate the association of gab1 and receptor protein-tyrosine kinases including the insulin, egf, and ngf receptors, all of which phosphorylate gab1.
- ERRFI1 (ERBB receptor feedback inhibitor 1) destabilizes EGFR by binding.
  Evidence (PMID 20421427; Mus musculus, NR-6 cell): We report here an additional mechanism of EGFR suppression mediated by RALT, demonstrating that RALT-bound EGF receptors undergo endocytosis and eventual degradation into lysosomes
- ERRFI1 down-regulates the activity of EGFR by binding.
  Evidence (PMID 18046415; in vitro): The cytoplasmic protein MIG6 (mitogen-induced gene 6; also known as ERRFI1) interacts with and inhibits the kinase domains of EGFR and ERBB2
- ERRFI1 down-regulates EGFR by binding.
  Evidence (PMID 11003669; Rattus norvegicus): These data indicate that the gene 33 protein is a feedback inhibitor of ErbB-2 mitogenic function and a suppressor of ErbB-2 oncogenic activity. We propose that the gene 33 protein be renamed with the acronym RALT (receptor-associated late transducer)
- JAK1/STAT1/STAT3 (complex: JAK1, STAT1/STAT3) up-regulates Proliferation (phenotype) (indirect).
  Evidence (PMID 30029643; Homo sapiens): In summary, our results indicate IL-15 can stimulate the proliferation of FAPs through Jak-STAT pathway.
- HRAS (GTPase HRas) up-regulates ARAF by binding.
  Evidence (PMID 21779497; Homo sapiens): The raf family of proteins (raf-1, a-raf, and b-raf) is serine/threonine kinases that bind to the effector region of ras-gtp, thus inducing translocation of the protein to the plasma membrane. Once there, raf proteins are activated and phosphorylated by different protein kinases.
- HRAS up-regulates PIK3CA by binding.
  Evidence (PMID 8052307; Homo sapiens): In vivo, dominant negative ras mutant n17 inhibits growth factor induced production of 3' phosphorylated phosphoinositides in pc12 cells, and transfection of ras, but not raf, into cos cells results in a large elevation in the level of these lipids. Grb2 binds and activates sos, which then activates ras, and this activates p110 independently of p85. it was also described that ras interacts with pi3k in a direct manner. lysine residue 227 is essential for the interaction of ras with pi3k
- HRAS up-regulates the activity of PIK3CA by binding.
  Evidence (PMID 8052307; Chlorocebus aethiops, COS cell): In vivo, dominant negative ras mutant n17 inhibits growth factor induced production of 3' phosphorylated phosphoinositides in pc12 cells, and transfection of ras, but not raf, into cos cells results in a large elevation in the level of these lipids. Grb2 binds and activates sos, which then activates ras, and this activates p110 independently of p85. it was also described that ras interacts with pi3k in a direct manner. lysine residue 227 is essential for the interaction of ras with pi3k
- HRAS up-regulates the activity of JUN by phosphorylation at Ser63 (KNSDLLTsPDVGLLK), Ser73 (VGLLKLAsPELERLI).
  Evidence (PMID 12169099; Mus musculus, NIH-3T3 cell): c-Jun was first shown to be phosphorylated in its transactivation domain (Ser-63 and Ser-73) by ERKs and p54-JNK. This is consistent with other studies which show that PD98059 inhibits up-regulation of c-Jun protein in Ras-transformed NIH-3T3 cells
  Evidence (PMID 1749429; Rattus norvegicus, fibroblast): Expression of oncogenic ha-ras augments transactivation by c-jun and stimulates its phosphorylation. Here we describe the mapping of the ha-ras-responsive phosphorylation sites to serines 63 and 73 of c-jun. Site-directed mutagenesis indicates that phosphorylation of these serines is essential for stimulation of c-jun activity and for cooperation with ha-ras in ocogenic transformation.
- HRAS up-regulates BRAF by binding.
  Evidence (PMID 7706312; Mus musculus, NIH-3T3 cell): Association of B-Raf with immobilized Ras occurred independently of prior stimulation of cells with serum, suggesting that primarily the production of GTP-Ras by mitogen stimulation is critical for the formation of B-Raf_GTP-Ras complexes.
  Evidence (PMID 18098337; Homo sapiens): BRAF kinase is a downstream target of KRAS and activates the MAPK pathway.
- HRAS up-regulates the activity of BRAF by binding.
  Evidence (PMID 21779497; Homo sapiens): The raf family of proteins (raf-1, a-raf, and b-raf) is serine/threonine kinases that bind to the effector region of ras-gtp, thus inducing translocation of the protein to the plasma membrane. Once there, raf proteins are activated and phosphorylated by different protein kinases.
- ARAF (Serine/threonine-protein kinase A-Raf) up-regulates MEK1/2 (protein family) by phosphorylation.
  Evidence (PMID 8621729; Homo sapiens, HeLa cell): Our data demonstrated that a-raf is, indeed, a mek1 activator and may play a role in growth factor signaling.
  Evidence (PMID 21779497; Homo sapiens): Active raf phosphorylates mek.
- SRC (Proto-oncogene tyrosine-protein kinase Src) up-regulates the activity of EGFR by phosphorylation at Tyr1110 (GSVQNPVyHNQPLNP), Tyr1016 (DVVDADEyLIPQQGF), Tyr869 (LGAEEKEyHAEGGKV), Tyr1172 (ISLDNPDyQQDFFPK).
  Evidence (PMID 8845374; Homo sapiens): The c-terminal autophosphorylation domain of egfr was extensively phosphorylated by c-src./These studies revealed that y1086 was phosphorylated to a significantly higher extent by c-src than by egfr. Additionally, y1101 was identified as a unique c-src phosphorylation site.
  Evidence (PMID 8845374; Homo sapiens): The c-terminal autophosphorylation domain of egfr was extensively phosphorylated by c-src./These studies revealed that y1086 was phosphorylated to a significantly higher extent by c-src than by egfr. Additionally, y1101 was identified as a unique c-src phosphorylation site
  Evidence (PMID 11983694; Homo sapiens, fibroblast): In summary, this study describes a novel mechanism for metal-induced egfr transactivation, which is likely to be mediated by src through the phosphorylation site of tyr-845 on egfr. emanating from a variety of growth factor receptors, including egfry845 (e-e-k-e-y845-h-a-e)
  Evidence (PMID 8845374; Homo sapiens): Revealed that peptides derived from egfr residues y992, y1086, y1101, and y1148 bound directly to the sh2 domain of c-src (figure 8c). These experiments demonstrate that a specific subset of egfr receptor c-src phosphorylation sites are also ligands for the sh2 domain of c-src.Cellular src functions as a co-transducer of transmembrane signals emanating from a variety of growth factor receptors, including egfr
- SRC up-regulates EGFR by phosphorylation at Tyr1125 (APSRDPHyQDPHSTA).
  Evidence (PMID 8845374; Homo sapiens): The c-terminal autophosphorylation domain of egfr was extensively phosphorylated by c-src./These studies revealed that y1086 was phosphorylated to a significantly higher extent by c-src than by egfr. Additionally, y1101 was identified as a unique c-src phosphorylation site
- SRC acts, with unknown effect, on GRB2 by phosphorylation at Tyr160 (QVPQQPTyVQALFDF).
  Evidence (PMID 20554525; Homo sapiens, HEK-293 cell): In our work we show that, in contrast to BCR-ABL and prolactin, NPM-ALK phosphorylates Grb2 mainly in Tyr160)Previous reports suggested an inhibitory role of Grb2 Tyr7, Tyr37, Tyr52, and Tyr209 phosphorylation in receptor tyrosine kinase signaling (16) (43). Instead, in our system Grb2 Tyr160 mutation was not show to have a role in ALCL proliferation.
- SRC up-regulates the activity of GAB1 by phosphorylation at Tyr259 (ASVDSSLyNLPRSYS), Tyr373 (ASDTDSSyCIPTAGM), Tyr627 (KGDKQVEyLDLDLDS), Tyr317 (PPTPGNTyQIPRTFP).
  Evidence (PMID 19881549; Homo sapiens, HEK-293 cell): Using both mutagenesis and mass spectrometry approaches, y242, y259, y317, y373 and y627 of gab1 were identified to be phosphorylated by c-src a gab1 mutant with substitutions of the src phosphorylation sites failed to promote hgf-induced dna synthesis
- SRC up-regulates the activity of STAT3 by phosphorylation at Tyr705 (DPGSAAPyLKTKFIC).
  Evidence (PMID 14551213; Homo sapiens, HEK-293 cell): In the present study, we have delineated the mechanism by which Galpha16 stimulates STAT3 in human embryonic kidney 293 cells. A constitutively active Galpha16 mutant, Galpha16QL, stimulated STAT3-dependent luciferase activity as well as the phosphorylation of STAT3 at both Tyr705 and Ser727.The involvement of tyrosine kinases such as c-Src and Janus kinase 2 and 3 (JAK2 and JAK3) in Galpha16QL-induced activation of STAT3 was illustrated by the combined use of selective inhibitors and dominant negative mutants.
  Evidence (PMID 9566874; Mus musculus, NIH-3T3 cell): Previous studies have demonstrated that one STAT family member, Stat3, possesses constitutively elevated tyrosine phosphorylation and DNA-binding activity in fibroblasts stably transformed by the Src oncoprotein.We conclude that Stat3 activation by the Src oncoprotein leads to specific gene regulation and that Stat3 is one of the critical signaling pathways involved in Src oncogenesis.
- SRC up-regulates the activity of SHC1 by phosphorylation at Tyr350 (EPPDHQYyNDFPGKE), Tyr349 (EEPPDHQyYNDFPGK).
  Evidence (PMID 8939605; Homo sapiens): Here, we report the identification of two major and novel Shc tyrosine phosphorylation sites, Y239 and Y240. Y239/240 are co-ordinately phosphorylated by the src protein-tyrosine kinase in vitro, and in response to epidermal growth factor stimulation or in v-src-transformed cells in vivo. phosphorylation of y317 has been implicated in grb2 binding and activation of the ras pathway.
- SRC up-regulates GAB1 by phosphorylation at Tyr242 (FFQQQMIyDSPPSRA).
  Evidence (PMID 19881549; Homo sapiens): Using both mutagenesis and mass spectrometry approaches, y242, y259, y317, y373 and y627 of gab1 were identified to be phosphorylated by c-src a gab1 mutant with substitutions of the src phosphorylation sites failed to promote hgf-induced dna synthesis

Genes: AKT1, AKT2, AKT3, ARAF, BRAF, CBLB, EGF, EGFR, ELK1, ERRFI1, FOS, GAB1, GRB2, HRAS, JAK1, JUN, MAP2K1, MAP2K2, MAP2K4, MAP3K1, MAPK1, MAPK3, MAPK8, MAX, MYC, NCK1, PAK1, PDPK1, PIK3CA, PTPN11, SHC1, SOS1, SRC, STAT1, STAT3